The Magainin (Magainin) Family (TC 1.C.16)
==========================================

Transporter Classification Database family. Class 1: Channels/Pores; subclass 1.C: Pore-Forming Toxins (Proteins and Peptides). 9 transport systems.

1.C.16.1.1  Magainin precursor of 333 aas and 1 TMS. 3-d structural determinations and simulations show the oligomeric states, transmembrane helices and tilt angles in the various states of the mature Maganin (Pino-Angeles et al. 2016). Forms stable heterooligomers with PglA (TC# 1.C.16.1.5) at lower concentrations of the two peptides than allows each one alone to form pores in which PglA, rather than magainin 2 forms the pore (Strandberg et al. 2016). Mixtures of peptides such as magainin 2 and PGLa, which are stored and secreted naturally as a cocktail, exhibit considerably enhanced antimicrobial activities when investigated together in antimicrobial assays and also in pore forming experiments applied to biophysical model systems. Investigations have revealed that these peptides do not form stable complexes but act by specific lipid-mediated interactions and are influenced by the nanoscale properties of phospholipid bilayers (Juhl et al. 2021).
  Example: Magainin precursor of Xenopus laevis [Frogs]
  Substrates: water, molecule, polyelectrolyte macromolecule
  Protein: magainins (P11006) - Magainins - Xenopus laevis (African clawed frog) - 1 TMS - Secreted
  Structures: 1D9J, 1D9L, 1D9M, 1D9O, 1D9P, 1DUM, 1F0D, 1F0E, 1F0F, 1F0G, 1F0H, 2MAG, 2LSA, 4MGP, 5CGN, 5CGO
  PMIDs: 2833514, 3299384, 1717472, 8298457

1.C.16.1.2  Preprocaerulein Frogs Preprocaerulein type I of Xenopus laevis
  Substrates: water, molecule, polyelectrolyte macromolecule
  Protein: P05223 - Preprocaerulein type I' - Xenopus laevis (African clawed frog) - Secreted
  PMIDs: 3753978
  Pfam: PF00918

1.C.16.1.3  Xenopsin precursor Frogs Xenopsin precursor of Xenopus laevis
  Substrates: water, molecule, polyelectrolyte macromolecule
  Protein: P07198 - Xenopsin peptides - Xenopus laevis (African clawed frog) - 1 TMS - Secreted
  PMIDs: 6582494, 2830279, 2465151, 1717472, 4783175

1.C.16.1.4  Prolevitide precursor Frogs Prolevitide precursor of Xenopus laevis
  Substrates: water, molecule, polyelectrolyte macromolecule
  Protein: P13684 - Prolevitide - Xenopus laevis (African clawed frog) - Secreted
  PMIDs: 2830279

1.C.16.1.5  PylA/PglA (peptide glycine-leucine-amide) precursor of 64 aas and 1 TMS. 3-d structures and simulations have revealed the overall structure, helix orientations, and tilt angles in the homo- and hetero-multimeric pores (Pino-Angeles et al. 2016). The pore forms stable heterooligomers with magainin 2 (TC# 1.C.16.1.1) in which PglA, rather than magainin 2, forms the pore (Strandberg et al. 2016). This occurs at lower concentrations of the two peptides than is required for each peptide to form homomeric pores. Ulmschneider 2017 suggested that cationic antimicrobial peptides (AMPs) such as PGLa translocate across hydrophobic lipid bilayers without formation of peptide-lined channels, explaining why they induce membrane leakage and antimicrobial activity. PGLa spontaneously translocates across the membrane individually on a timescale of tens of microseconds, without forming pores. Instead, short-lived water bridges, with two or three peptides connecting at their termini, may allow both ion translocation and lipid flip-flop via a brushlike mechanism usually involving the C terminus of one peptide (Ulmschneider 2017). Another study suggested that PGLa translocates across the bilayer before membrane permeation (Parvez et al. 2018).
  Example: PylA/PglA precursor of Xenopus laevis [Frogs]
  Substrates: water, molecule, polyelectrolyte macromolecule
  Protein: pgla-a (Q99134) - PYLa/PGLa A - Xenopus laevis (African clawed frog) - 1 TMS - Secreted
  PMIDs: 6688991, 2465151, 3606567, 1717472

1.C.16.1.6  Toxic magainin peptide, Magainin-R-2 of 23 aas. Magainins are membrane lytic agents. From the parent protein (1.C.16.1.1), many antimicrobial peptides that inhibit the growth of numerous species of bacteria and fungi and induce osmotic lysis of protozoa can be derived (Tanphaichitr et al. 2016).
  Example: Magainin-R-2 of Xenopus laevis (African clawed frog)
  Protein: C0HKN7 - Magainin-R2 - Xenopus ruwenzoriensis (Uganda clawed frog) - Secreted

1.C.16.2.1  Hypothetical Protein (99aas)
  Example: Hypothetical protein of Toxoplasma gondii (B6K9W1) [Alveolata]
  Protein: B6K9W1 - Putative uncharacterized protein - Toxoplasma gondii ME49 - 1 TMS - Cell membrane / Lipid-anchor

1.C.16.2.2  Uncharacterized protein of 99 aas and 1 TMS.
  Example: UP of Hammondia hammondi
  Protein: XP_008883296.1 - hypothetical protein HHA_316710 - Hammondia hammondi - 1 TMS

1.C.16.2.3  Uncharacterized protein of 93 aas and 1 TMS.
  Example: UP of Neospora caninum
  Protein: F0VP43 - Uncharacterized protein - Neospora caninum (strain Liverpool) - 1 TMS